COG6 (SGD:S000004986)
GO-CAM causal activity model. Organism: Saccharomyces cerevisiae S288C.

Annotated activities:
- COG6 acts in intra-Golgi vesicle-mediated transport [PMID 11703943]
- COG6 has no recorded molecular function [GO_REF:0000015]
- COG6 acts in cytoplasm to vacuole targeting by the Cvt pathway [PMID 20065092]
Other statements:
- COG6 (part of COG complex) [PMID 11703943]